Predicted human protein complexes, hu.MAP 2.0, confidence level 3 of 5 (1 is the highest)

Complex 00725: NAA16, NAA15, NAA11, HYPK
Complex 00731: POLR3GL, POLR3A, POLR3G, POLR3C, POLR3B, POLR3D, POLR3F, POLR3H, CRCP
Complex 00732: RALB, TPP2
Complex 00758: SEC24D, SEC24B, SEC23B, SEC23A, SEC24A, SEC24C
Complex 00767: MORF4L1, MRFAP1, PHF12, PALB2, EMSY
Complex 00772: ATP6V0D1, ATP6V1B2
Complex 00780: PCK1, PCK2, ADA
Complex 00781: PDCD6IP, ACO2, MSRA, PGM1, CAT
Complex 00784: ARVCF, CDH11, CDH8
Complex 00785: DOCK11, PAAT
Complex 00802: SUZ12, EPOP, MTF2, EZH1
Complex 00816: ERLEC1, SEL1L
Complex 00823: TALDO1, ECHS1
Complex 00849: ATP6V1A, ATP6V1H
Complex 00857: C4orf19, PDCD10, STK25, STK24, STK26
Complex 00865: APBA3, NFX1
Complex 00866: KBTBD6, KCTD20, KLHL42, KLHL8, CUL3
Complex 00878: SCMH1, PCGF2, CBX8, CBX4, BMI1, PHC1, CBX2
Complex 00885: COMTD1, USP28
Complex 00911: DIABLO, XIAP
Complex 00927: THUMPD1, SYNCRIP, HNRNPA1, KHDRBS1, MOV10, UPF1
Complex 00936: PLEKHA5, GINM1, RCHY1
Complex 00942: HPS6, HPS3
Complex 00970: DIAPH3, AGTRAP, ENPP6, CRLF3
Complex 00971: ELMO2, ELMO1, DOCK3, DOCK4
Complex 00974: MICALL1, SH3KBP1, ASAP1, RTKN2, MDC1
Complex 00984: LRPAP1, LRP8
Complex 00988: RPL7A, NIFK, NCL
Complex 00998: REPS1, AAK1
Complex 01012: SYCE3, CENPE, NIN
Complex 01034: PMM1, PMM2
Complex 01045: STAMBP, CHMP3
Complex 01049: COPS7B, COPS7A, COPS4, COPS8, COPS6, COPS5, COPS3, COPS2, GPS1, LRR1
Complex 01050: CTC1, TEN1, STN1
Complex 01054: SEC24C, IVD
Complex 01055: COMTD1, NABP2, INIP
Complex 01057: GTPBP4, NOP58, NOC3L, DDX18, MRTO4, RRP15, DDX24, NOP56, DKC1, PES1, NOP2
Complex 01059: GPATCH8, ACIN1, SRRM2, RNPS1
Complex 01099: ZSCAN21, ZKSCAN5, ZNF232, SCAND3, TRIO
Complex 01100: RNASEH2B, RNASEH2A, RNASEH2C